SL0101
organism not stated, Comparative Toxicogenomics Database, MeSH C497449

SL0101 results in decreased activity of protein:
- RPS6KA3 (PMID 21488662)
